Organism: Schizosaccharomyces pombe
Source: Gene Ontology annotations (PomBase)

Targets (1):
- pcn1 (SPBC16D10.09), DNA polymerase delta processivity factor: target of K63-linked deubiquitinase activity, direct assay, during or as part of S phase, PMID 27151298

Protein: ubp2
Regulator gene: SPAC328.06, ubiquitin hydrolase Ubp2
